# maltose/maltodextrin transport system permease protein
KEGG ortholog K10110
Symbol: malG

Pathways:
- ABC transporters (map02010)

Functional classification:
- KEGG Orthology (KO) > Brite Hierarchies > Protein families: signaling and cellular processes > Transporters
- Transporters > ABC transporters, prokaryotic type > Saccharide, polyol, and lipid transporters > Maltose/maltodextrin transporter

Genes in model organisms:
- Escherichia coli K-12 MG1655: malG

Cross-references:
- COG: COG3833
- TC: 3.A.1.1.1 3.A.1.1.22

References:
- Schneider E. ABC transporters catalyzing carbohydrate uptake. Res Microbiol 152:303-10 (2001) doi:10.1016/S0923-2508(01)01201-3
- Bedouelle H and Hofnung M. A DNA sequence containing the control regions of the malEFG and malK-lamB operons in Escherichia coli K12. Mol Gen Genet 185:82-7 (1982) PMID:6283312
- Schneider E et al. Completion of the nucleotide sequence of the 'maltose B' region in Salmonella typhimurium: the high conservation of the malM gene suggests a selected physiological role for its product. Biochim Biophys Acta 1129:223-7 (1992) PMID:1730061
- Gilson E et al. malM, a new gene of the maltose regulon in Escherichia coli K12. I. malM is the last gene of the malK-lamB operon and encodes a periplasmic protein. J Mol Biol 191:303-11 (1986) PMID:2434655
- Szmelcman S et al. Maltose transport in Escherichia coli K12. A comparison of transport kinetics in wild-type and lambda-resistant mutants as measured by fluorescence quenching. Eur J Biochem 65:13-9 (1976) PMID:776623
